Automatic matches of the figure's words to Homo sapiens gene names (unchecked): REV1, CLK2, ATRIP, ATR, PCNA

Paper: PMC5578810
Pathway figure: Fanconi Anemia Protein Interaction Network: Casting A Wide Net
